EC 3.4.21.7: plasmin (BRENDA) (part 4 of 6)
Reaction: Preferential cleavage: Lys-/- > Arg-/-; higher selectivity than trypsin. Converts fibrin into soluble products

Novokhatny, V. Structure and activity of plasmin and other direct thrombolytic agents (2008), Thromb. Res., 122, S3-S8.
Organisms: Homo sapiens
Application: pharmacology (development of human plasmin product that is rendered inactive by low pH value of 3.0-4.0 until it is delivered directly to the neutral environment of a thrombus by catheter-assisted administration. The product is extremely pure and has a shelf-life of three years at ambient temperature)

Head, B.P.; Patel, H.H.; Niesman, I.R.; Drummond, J.C.; Roth, D.M.; Patel, P.M. Inhibition of p75 neurotrophin receptor attenuates isoflurane-mediated neuronal apoptosis in the neonatal central nervous system (2009), Anesthesiology, 110, 813-825.
Organisms: Mus musculus
Natural substrates and products: probrain derived neurotrophic factor + H2O -> mature brain derived neurotrophic factor
Function: physiological function (application of plasmin to primary neurons blocks isoflurane-mediated reduction in dendritic filopodial spines and neuronal apoptosis in vitro)
Source tissue: neuron
Names used: plasmin

Nakagawa, H.; Yasuda, S.; Matsuura, E.; Kobayashi, K.; Ieko, M.; Kataoka, H.; Horita, T.; Atsumi, T.; Koike, T. Nicked beta2-glycoprotein I binds angiostatin 4.5 (plasminogen kringle 1-5) and attenuates its antiangiogenic property (2009), Blood, 114, 2553-2559.
Organisms: Homo sapiens
Natural substrates and products: beta2-glycoprotein I + H2O -> ? (in human plasma beta2-glycoprotein I is proteolytically cleaved by plasmin in its domain V (nicked beta2GPI), resulting in binding to plasminogen); Glu-plasminogen + H2O -> angiostatin 4.5 (AS4.5) (AS4.5 is prepared from Glu-plasminogen by plasmin digestion)
Source tissue: plasma
Names used: plasmin

Maeda, S.; Nakajima, K.; Tohyama, Y.; Kohsaka, S. Characteristic response of astrocytes to plasminogen/plasmin to upregulate transforming growth factor beta 3 (TGFbeta3) production/secretion through proteinase-activated receptor-1 (PAR-1) and the downstream phosphatidylinositol 3-kinase (PI3K)-Akt/PKB si (2009), Brain Res., 1305, 1-13.
Organisms: Rattus norvegicus
Function: physiological function (microglia-derived plasminogen/plasmin facilitate the production/secretion of TGFbeta3 in astrocytes through both proteinase-activated receptor-1 and the downstream phosphatidylinositol 3-kinase-Akt/protein kinase B signaling cascade)
Names used: plasmin

Gerber, S.S.; Lejon, S.; Locher, M.; Schaller, J. The human alpha(2)-plasmin inhibitor: functional characterization of the unique plasmin(ogen)-binding region (2010), Cell. Mol. Life Sci., 67, 1505-1518.
Organisms: Homo sapiens
Inhibitors (-): alpha2-Plasmin inhibitor (kringle domains K2, K3, and K5 are involved in the modulation of Plm activity)
Names used: plasmin; Plm

Millers, E.K.; Trabi, M.; Masci, P.P.; Lavin, M.F.; de Jersey, J.; Guddat, L.W. Crystal structure of textilinin-1, a Kunitz-type serine protease inhibitor from the venom of the Australian common brown snake (Pseudonaja textilis) (2009), FEBS J., 276, 3163-3175.
Organisms: Homo sapiens
Inhibitors (-): textilinin-1 (textilinin-1 is a Kunitz-type serine protease inhibitor isolated from the venom of the Australian common brown snake, Pseudonaja textilis. This molecule binds to and blocks the activity plasmin)
Ki: 0.0000035 mM for textilinin-1
Names used: plasmin

Koizumi, M.; Momoeda, M.; Hiroi, H.; Nakazawa, F.; Nakae, H.; Ohno, T.; Yano, T.; Taketani, Y. Inhibition of proteases involved in embryo implantation by cholesterol sulfate (2010), Hum. Reprod., 25, 192-197.
Organisms: Homo sapiens
Substrates and products: Boc-Val-Leu-Lys-4-methylcoumaryl-7-amide + H2O -> Boc-Val-Leu-Lys + 7-amino-4-methylcoumarin
Inhibitors (-): Cholesterol sulfate (reduces plasmin activity in a dose-dependent manner)
Function: physiological function (Western blot analysis of the endometrial stromal cell culture media reveals that cholesterol sulfate inhibits the conversion by plasmin of matrix metalloproteinase-3 from the precursor form to the active form)
Source tissue: endometrial stromal cell
pH optimum: 7.5 (assay at)
Temperature optimum: 37 °C (assay at)
Names used: plasmin

Pedroja, B.S.; Kang, L.E.; Imas, A.O.; Carmeliet, P.; Bernstein, A.M. Plasminogen activator inhibitor-1 regulates integrin alphavbeta3 expression and autocrine transforming growth factor beta signaling (2009), J. Biol. Chem., 284, 20708-20717.
Organisms: Mus musculus
Inhibitors (-): Aprotinin
Function: malfunction (in plasminogen activator inhibotr-1 knock-out mouse embryonic fibroblasts plasmin activity. Unregulated plasmin activity is only partially responsible for TGF-beta activation as evidenced by a mere 25% reduction in TGF-beta activity when plasmin is inhibited)
Source tissue: fibroblast
Names used: plasmin

Sun, Z.; Lu, W.; Jiang, A.; Chen, J.; Tang, F.; Liu, J.N. Expression, purification and characterization of aprotinin and a human analogue of aprotinin (2009), Protein Expr. Purif., 65, 238-243.
Organisms: Homo sapiens
Substrates and products: D-valyl-L-leucyl-L-lysine-4-nitroanilide + H2O -> ?
Inhibitors (-): human aprotinin analogue; natural aprotinin; recombinant aprotinin
Ki: 0.0000075 mM for natural aprotinin; 0.0000086 mM for recombinant aprotinin; 0.0000227 mM for human aprotinin analogue (compared with recombinant-aprotinin, the Ki of the human aprotinin analogue is found to increase by about 2.6fold, suggesting that the substitution of Arg17-Ile18 with Lys17-Met18 in aprotinin somehow impair its interaction with plasmin)
Names used: plasmin

Christensen, B.; Schack, L.; Klaening, E.; Sorensen, E.S. Osteopontin is cleaved at multiple sites close to its integrin-binding motifs in milk and is a novel substrate for plasmin and cathepsin D (2010), J. Biol. Chem., 285, 7929-7937.
Organisms: Homo sapiens
Natural substrates and products: osteopontin + H2O -> ? (osteopontin is cleaved at multiple sites close to its integrin-binding motifs in milk and is a substrate for plasmin and cathepsin D)
Substrates and products: osteopontin + H2O -> ? (osteopontin, purified from human milk, is cleaved at multiple sites close to its integrin-binding motifs, e.g. cleavage at Arg152-Ser153, detailed overview)
Function: physiological function (plasmin is the principal protease in milk. Plasmin, but not cathepsin D, cleavage of osteopontin increases cell adhesion mediated by the alphaVbeta3- or alpha5beta1-integrins. Similar cellular adhesion is mediated by plasmin and thrombin-cleaved osteopontin, plasmin can be a potent regulator of osteopontin activity)
Localisation: extracellular
Source tissue: milk (plasmin is the principal protease in milk)

Sulniute, R.; Lindh, T.; Wilczynska, M.; Li, J.; Ny, T. Plasmin is essential in preventing periodontitis in mice (2011), Am. J. Pathol., 179, 819-828.
Organisms: Mus musculus
Function: malfunction (in plasminogen-deficient mice, periodontitis progresses rapidly, within 20 weeks. The plasminogen-deficient mice show detachment of gingival tissue, resorption of the cementum layer, formation of necrotic tissue, and severe alveolar bone degradation, phenotype, overview. Supplementation by injection of plasminogen-deficient mice with human plasminogen for 10 days leads to necrotic tissue absorption, inflammation subsidence, and full regeneration of gum tissues); physiological function (plasmin is essential in preventing periodontitis in mice)
Source tissue: peridontium

Li, X.; Syrovets, T.; Genze, F.; Pitterle, K.; Oberhuber, A.; Orend, K.H.; Simmet, T. Plasmin triggers chemotaxis of monocyte-derived dendritic cells through an Akt2-dependent pathway and promotes a T-helper type-1 response (2010), Arterioscler. Thromb. Vasc. Biol., 30, 582-590.
Organisms: Homo sapiens
Function: physiological function (plasmin triggers chemotaxis of monocyte-derived dendritic cells through an Akt2-dependent pathway and promotes a T-helper type-1 response. Plasmin requires the annexin A2 heterotetramer for chemotactic signaling. Activation of Akt2 leads to extracellular signal-regulated kinase 1/2 activation and the chemotactic response. Plasmin elicits a time-dependent actin polymerization and triggers rapid activation of Akt and mitogen-activated protein kinases, followed by phosphorylation of the regulatory myosin light chain and chemotaxis. In dendritic cells, plasmin activates exclusively Akt2 via a p38 mitogen-activated protein kinase-dependent pathway, not Akt1 and Akt3. Plasmin-stimulated dendritic cells induce polarization of CD4+ T cells toward the interferon-gamma--producing, proinflammatory Th1 phenotype)
Source tissue: artery (vessel wall); monocyte; plasmin is abundant in human atherosclerotic lesions, where it colocalizes with dendritic cells

Doeuvre, L.; Plawinski, L.; Goux, D.; Vivien, D.; Angles-Cano, E. Plasmin on adherent cells: from microvesiculation to apoptosis (2010), Biochem. J., 432, 365-373.
Organisms: Homo sapiens
Activators (+): Glu-plasminogen incubated with adherent cells, i.e. CHO-K1, HEK-293 and HMEC-1 cells, is converted into plasmin for activation by constitutively expressed tPA, i.e. tissue-type plasminogen activator, or uPA, i.e. urokinase-type plasminogen activator
Function: physiological function (plasminogen incubated with adherent cells is converted into plasmin for activation by constitutively expressed tPA, i.e. tissue-type plasminogen activator, or uPA, i.e. urokinase-type plasminogen activator. Plasmin formed on the cell membrane then induces a unique response characterized by membrane blebbing and vesiculation. If plasmin formation persists, matrix proteins are then degraded, cells lose their attachments and enter the apoptotic process, characterized by DNA fragmentation and specific ultrastructural features. In plasminogen-treated cells, the nucleus shows chromatin condensation, the cytoplasm is disorganized, contains lysis vesicles and mitochondria become electron-dense)
Localisation: cell membrane
Post-translational modification: proteolytic modification (Glu-plasminogen is cleaved to plasmin for activation by thrombin, as well as by constitutively expressed tPA, i.e. tissue-type plasminogen activator, or uPA, i.e. urokinase-type plasminogen activator)

Swedberg, J.E.; Harris, J.M. Plasmin substrate binding site cooperativity guides the design of potent peptide aldehyde inhibitors (2011), Biochemistry, 50, 8454-8462.
Organisms: Homo sapiens
Substrates and products: Ac-FM(O2)YK-4-nitroanilide + H2O -> Ac-FM(O2)YK + 4-nitroaniline (peptide substrate, M(O2) i.e. L-methionine sulfone; product: M(O2) i.e. L-methionine sulfone); Ac-KM(O2)FR-4-nitroanilide + H2O -> Ac-KM(O2)FR + 4-nitroaniline (peptide substrate, M(O2) i.e. L-methionine sulfone; product: M(O2) i.e. L-methionine sulfone); Ac-KM(O2)YR-4-nitroanilide + H2O -> Ac-KM(O2)YR + 4-nitroaniline (peptide substrate, M(O2) i.e. L-methionine sulfone; product: M(O2) i.e. L-methionine sulfone); Ac-RM(O2)WR-4-nitroanilide + H2O -> Ac-RM(O2)WR + 4-nitroaniline (peptide substrate, M(O2) i.e. L-methionine sulfone; product: M(O2) i.e. L-methionine sulfone); Ac-RM(O2)YR-4-nitroanilide + H2O -> Ac-RM(O2)YR + 4-nitroaniline (peptide substrate, M(O2) i.e. L-methionine sulfone; product: M(O2) i.e. L-methionine sulfone); Fibrin + H2O -> ? (fibrin is formed from fibrinogen by thrombin, EC 3.4.21.5); KQWK-4-nitroanilide + H2O -> KQWK + 4-nitroaniline (peptide substrate); KTFK-4-nitroanilide + H2O -> KTFK + 4-nitroaniline (peptide substrate); plasmin, possessing various substrate binding sites, shows substrate binding site cooperativity, molecular modeling of the plasmin-Ac-RM(O2)YR-H complex; RQFR-4-nitroanilide + H2O -> RQFR + 4-nitroaniline (peptide substrate); RQWK-4-nitroanilide + H2O -> RQWK + 4-nitroaniline (peptide substrate); VQYK-4-nitroanilide + H2O -> VQYK + 4-nitroaniline (peptide substrate); VQYR-4-nitroanilide + H2O -> VQYR + 4-nitroaniline (peptide substrate)
Inhibitors (-): Aprotinin; Lys-Met(sulfone)-Tyr-Arg (shows 25fold selectivity for plasmin over plasma kallikrein); development and evaluation of alternative potent and selective serine lysine analogues to inhibit plasmin, usage of a noncombinatorial peptide library to define plasmin's extended substrate specificity and guide the design of potent transition state analogue inhibitors, molecular modeling, overview
Ki: 0.0000031 mM for Lys-Met(sulfone)-Tyr-Arg (pH 8.0, 22°C)
KM: plasmin shows substrate binding site cooperativity,
Source tissue: commercial preparation
pH optimum: 7.4-8 (assay at)
Temperature optimum: 22-37 °C (assay at 37°C or at room temperature)
Application: medicine (antifibrinolytic inhibitors, e.g. aprotinin, of the serine protease plasmin are commonly used to reduce bleeding during surgery)

Teno, N.; Gohda, K.; Wanaka, K.; Sueda, T.; Tsuda, Y. Identification of novel plasmin inhibitors possessing nitrile moiety as warhead (2011), Bioorg. Med. Chem. Lett., 21, 6305-6309.
Organisms: Homo sapiens
Inhibitors (-): D-Ile-Phe-Lys-CN; D-Ile-Phe-Lys-NH2; preparation and analysis of lysine-nitrile derivatives having a trisubstituted benzene for inhibitory activities against plasmin and the highly homologous plasma kallikrein and urokinase. Development of specific and selective inhibitors based on 9, overview. No inhibition by N-[(1S)-5-amino-1-cyanopentyl]-3-([3-[1-(4-fluorobenzyl)-1H-indol-3-yl]propanoyl]amino)-4-methoxybenzamide; N-[(1S)-5-amino-1-cyanopentyl]-3-([3-[1-(4-fluorobenzyl)-1H-indol-3-yl]propanoyl]amino)-4-(pyridin-4-ylmethoxy)benzamide (molecular modeling); N-[(1S)-5-amino-1-cyanopentyl]-3-[(naphthalen-1-ylacetyl)amino]-4-(pyridin-4-ylmethoxy)benzamide; N-[(1S)-5-amino-1-cyanopentyl]-3-[(naphthalen-2-ylacetyl)amino]-4-(pyridin-4-ylmethoxy)benzamide; N-[(1S)-5-amino-1-cyanopentyl]-3-[[(4-fluorophenyl)acetyl]amino]-4-(pyridin-4-ylmethoxy)benzamide; N-[(1S)-5-amino-1-cyanopentyl]-3-[[3-(1H-indol-3-yl)propanoyl]amino]-4-(pyridin-4-ylmethoxy)benzamide; N-[(1S)-5-amino-1-cyanopentyl]-4-(pyridin-4-ylmethoxy)benzamide; tert-butyl 3-(3-[[5-[[(1S)-5-amino-1-cyanopentyl]carbamoyl]-2-(pyridin-4-ylmethoxy)phenyl]amino]-3-oxopropyl)-1H-indole-1-carboxylate
IC50: 0.078 mM for D-Ile-Phe-Lys-CN (pH and temperature not specified in the publication); 0.14 mM for N-[(1S)-5-amino-1-cyanopentyl]-3-([3-[1-(4-fluorobenzyl)-1H-indol-3-yl]propanoyl]amino)-4-(pyridin-4-ylmethoxy)benzamide (pH and temperature not specified in the publication); 0.22 mM for N-[(1S)-5-amino-1-cyanopentyl]-3-[(naphthalen-2-ylacetyl)amino]-4-(pyridin-4-ylmethoxy)benzamide (pH and temperature not specified in the publication); 0.22 mM for tert-butyl 3-(3-[[5-[[(1S)-5-amino-1-cyanopentyl]carbamoyl]-2-(pyridin-4-ylmethoxy)phenyl]amino]-3-oxopropyl)-1H-indole-1-carboxylate (pH and temperature not specified in the publication); 0.24 mM for N-[(1S)-5-amino-1-cyanopentyl]-4-(pyridin-4-ylmethoxy)benzamide (pH and temperature not specified in the publication); 0.29 mM for D-Ile-Phe-Lys-NH2 (pH and temperature not specified in the publication); 0.37 mM for N-[(1S)-5-amino-1-cyanopentyl]-3-[[3-(1H-indol-3-yl)propanoyl]amino]-4-(pyridin-4-ylmethoxy)benzamide (pH and temperature not specified in the publication); 0.57 mM for N-[(1S)-5-amino-1-cyanopentyl]-3-[(naphthalen-1-ylacetyl)amino]-4-(pyridin-4-ylmethoxy)benzamide (pH and temperature not specified in the publication); 0.59 mM for N-[(1S)-5-amino-1-cyanopentyl]-3-[[(4-fluorophenyl)acetyl]amino]-4-(pyridin-4-ylmethoxy)benzamide (pH and temperature not specified in the publication)

Venkatraman, L.; Li, H.; Dewey Jr., C.; White, J.; Bhowmick, S.; Yu, H.; Tucker-Kellogg, L. Steady states and dynamics of urokinase-mediated plasmin activation in silico and in vitro (2011), Biophys. J., 101, 1825-1834.
Organisms: Homo sapiens
Substrates and products: D-Val-Leu-Lys-4-nitroanilide + H2O -> D-Val-Leu-Lys + 4-nitroaniline; substrate competition with urokinase-type plasminogen activator and bistability, overview
KM: although neither plasmin nor urokinase-type plasminogen activator exhibits allosteric cooperativity, modeling shows that cooperativity occurs at the system level because of substrate competition, molecular modeling and simulation, substrate competition and bistability, overview
Function: physiological function (plasmin and urokinase-type plasminogen activator are ubiquitous proteases that regulate the extracellular environment. Although neither plasmin nor urokinase-type plasminogen activator exhibits allosteric cooperativity, modeling shows that cooperativity occurs at the system level because of substrate competition)
Source tissue: commercial preparation
Post-translational modification: proteolytic modification (cleavage of plasminogen to active plasmin by urokinase-type plasminogen activator, complex dynamics and mathematical modeling, overview)
pH optimum: 7.4 (assay at)
Names used: PLS

Arkebauer, M.; Kanaparthy, S.; Malayaman, S.; Vosseller, K.; Nielsen, V. Carbon monoxide and nitric oxide modulate alpha2-antiplasmin and plasmin activity: role of heme (2011), Blood Coagul. Fibrinolysis, 22, 712-719.
Organisms: Homo sapiens
Inhibitors (-): CO (CO elicits hypofibrinolysis by enhancing alpha2-antiplasmin activity and decreasing plasmin activity)
Function: released from CORM-2 and nitric oxide via a NO donor to induce carboxyheme and metheme states, respectively. CO elicits hypofibrinolysis by enhancing alpha2-antiplasmin activity and decreasing plasmin activity

Schaller, J.; Gerber, S.S. The plasmin-antiplasmin system: structural and functional aspects (2011), Cell. Mol. Life Sci., 68, 785-801.
Organisms: Homo sapiens
Protein: PLG (P00747) (plasminogen; gene PLG)
Natural substrates and products: fibrin + H2O -> soluble fibrin fragments; rather broad specificity of plasmin in vivo catalyzing the inactivation and degradation of matrix proteins such as collagens, fibronectin, and laminins, and components of the blood coagulation cascade such as coagulation factor FVa, von Willebrand factor, and thrombospondin
Substrates and products: fibrin + H2O -> soluble fibrin fragments (cleavage of the Lys583-Met584 peptide bond in the Aalpha chain, followed by the cleavage of the peptide bonds Lys206-Met207 and Lys230-Ala231, also in the Aalpha chain, thus releasing a C-terminal 40-kDa fragment and generating fragment X possessing 260 kDa. Cleavage of fragment X in all three chains results in one fragment Y (160 kDa) and one fragment D (100 kDa), and further cleavage of fragment Y produces a second fragment D and fragment E (60 kDa))
Activators (+): the main physiological activators of plasminogen are tissue-type plasminogen activator, which is mainly involved in the dissolution of the fibrin polymers by plasmin, and urokinase-type plasminogen activator, which is primarily responsible for the generation of plasmin activity in the intercellular space. Both activators are multidomain serine proteases
Inhibitors (-): alpha2-antiplasmin (the main physiological inhibitor and a serpin); alpha2-Macroglobulin (general protease inhibitor); histidine-rich glycoprotein (binds at sites of tissue injury and seems to act as a high-affinity receptor to immobilize plasminogen on cell surfaces); features and mode of action of plasmin inhibitors, detailed overview; neuroserpin (mainly expressed in the brain, a serpin and single-chain glycoprotein of 55 kDa containing three potential N-glycosylation sites at Asn141, Asn305, and Asn385); plasminogen activator inhibitors 1; plasminogen activator inhibitors 2
Function: malfunction (Defects or mutations in the PLG gene are the cause of thrombophilia, a form of recurrent thrombosis, and type I plasminogen deficiency. Ligneous conjunctivitis is usually the most common and initial form of type I plasminogen deficiency and is a rare form of chronic conjunctivitis characterized by chronic tearing and redness of the conjunctivae); metabolism (besides the main physiological inhibitor alpha2-antiplasmin, the plasmin-antiplasmin system is also regulated by the general protease inhibitor alpha2-macroglobulin, a member of the protease inhibitor I39 family. The activity of the plasminogen activators is primarily regulated by the plasminogen activator inhibitors 1 and 2, members of the serine protease inhibitor superfamily); the catalytic triad is formed by His603, Asp646, and Ser741; physiological function (primary function of plasmin is the cleavage of insoluble fibrin polymers at specific sites resulting in soluble fragments. In addition, plasmin acts as a proteolytic factor in many other physiological processes such as mediation of cell migration by degrading the extracellular matrix, wound healing, tissue remodelling, angiogenesis, embryogenesis, and pathogen and tumour cell invasion. The plasmin-antiplasmin system plays a key role in blood coagulation and fibrinolysis. Plasmin and alpha2-antiplasmin are primarily responsible for a controlled and regulated dissolution of the fibrin polymers into soluble fragments)
Localisation: extracellular
Source tissue: commercial preparation; plasma (in blood as zymogen plasminogen)
Post-translational modification: glycoprotein (the human plasminogen is partially N-glycosylated at Asn289 and O-glycosylated at Ser249 and Thr346 giving rise to plasminogen variants I (Asn289, Thr346) and II (only Thr346)); phosphoprotein (plasminogen is partially phosphorylated at Ser578); proteolytic modification (the main physiological activators of plasminogen are tissue-type plasminogen activator, which is mainly involved in the dissolution of the fibrin polymers by plasmin, and urokinase-type plasminogen activator, which is primarily responsible for the generation of plasmin activity in the intercellular space. Both activators are multidomain serine proteases. Pgn is activated by the two main physiological plasminogen activators to the active, two-chain plasmin molecule held together by two interchain disulfide bridges, Cys548-Cys666, Cys558-Cys566, by cleavage of the Arg561-Val562 peptide bond and the release of the 77-residue N-terminal peptide. Two N-terminally different forms of plasminogen exist, Glu-Pgn and Lys-Pgn. Lys-Pgn is formed by cleavage of the Lys77-Lys78 peptide bond in Glu-Pgn, releasing the N-terminal peptide)
Subunits: x * 90000, plasminogen, SDS-PAGE, x * 88432, plasminogen, sequence determination; plasminogen is a single-chain, multidomain glycoprotein, and is composed of an N-terminal peptide, five triple-loop structures stabilized by three intrachain disulfide bridges called kringles, and the trypsin-like serine protease part carrying the catalytic triad His603, Asp646, and Ser741. Primary structure of human plasminogen, overview. The three-dimensional structural model of human plasminogen based on known and overlapping 3-D structures of plasminogen fragments exhibits a spiral shape
Molecular weight: 88432 Da (x * 90000, plasminogen, SDS-PAGE, x * 88432, plasminogen, sequence determination); 90000 Da (x * 90000, plasminogen, SDS-PAGE, x * 88432, plasminogen, sequence determination)
Names used: plasminogen is a member of the peptidase S1 family

Dahiya, M.; Singh, S.; Rajamohan, G.; Sethi, D.; Ashish, D.; Dikshit, K.L. Intermolecular interactions in staphylokinase-plasmin(ogen) bimolecular complex: function of His43 and Tyr44 (2011), FEBS Lett., 585, 1814-1820.
Organisms: Homo sapiens
Substrates and products: staphylokinase forms a 1:1 stoichiometric complex with human plasmin and switches its substrate specificity to generate a plasminogen activator complex
Activators (+): staphylokinase, SAK, forms a 1:1 stoichiometric complex with human plasmin and switches its substrate specificity to generate a plasminogen activator complex with a crucial requirement of a positively charged and an aromatic residue, respectively, at positions 43 and 44, i.e. SAKHis43 and SAKTyr44, for optimal functioning of SAK-Pm activator complex. Role of these residues in making cation-pi and pi-pi interactions with Trp215 of plasmin and thus establishing the crucial intermolecular contacts within the active site cleft of the activator complex for the cofactor activity of staphylokinase. Molecular modeling and structure analysis, overview

Aaltonen, T.; Ollikainen, P. Effect of microfiltration of milk on plasmin activity (2011), Int. Dairy J., 21, 193-197.
Organisms: Bos taurus
Substrates and products: D-Val-L-Leu-L-Lys-4-nitroanilide + H2O -> D-Val-L-Leu-L-Lys + 4-nitroaniline
Activators (+): the increased activity of plasmin after diafiltration may be also due to elimination of small enzyme inhibitor proteins
Inhibitors (-): alpha-lactalbumin (shows a strong correlation with plasmin activity and may have inhibitory activity against plasmin)
KM: the enzyme activity follows Michaelis-Menten kinetics
Function: pasteurization of whey protein-free retentate of micro- and difiltrated milk at 95°C for 15 s does not significantly affect plasmin or plasminogen-derived activities. The retentate contains increased plasmin activity, proportional to the concentration of beta-lactoglobulin
Localisation: extracellular
Source tissue: milk
pH optimum: 7.4 (assay at)
Temperature optimum: 37 °C (assay at)
Thermal stability: the increased activity of plasmin after heat treatment may be also due to inactivation of enzyme inhibitor proteins; 95 °C (pasteurization of whey protein-free retentate of micro- and difiltrated milk at 95°C for 15 s does not significantly affect plasmin or plasminogen-derived activities. The retentate contains increased plasmin activity, proportional to the concentration of beta-lactoglobulin)
Application: food industry (milk retentate with increased plasmin activity is an interesting starting material for cheese-making. Increased plasmin activity increases cheese flavour and decreases ripening time)
Names used: fibrinase; fibrinolysin

Okunishi, K.; Sisson, T.H.; Huang, S.K.; Hogaboam, C.M.; Simon, R.H.; Peters-Golden, M. Plasmin overcomes resistance to prostaglandin E2 in fibrotic lung fibroblasts by reorganizing protein kinase A signaling (2011), J. Biol. Chem., 286, 32231-32243.
Organisms: Homo sapiens, Mus musculus, Mus musculus C57BL/6
Activators (+): urokinase-type plasminogen activator (cleaves plasminogen to give active plasmin) [Mus musculus, Homo sapiens]
Inhibitors (-): plasminogen activator inhibitor I (inhibits plasminogen activation to plasmin by urokinase-type plasminogen activator) [Homo sapiens, Mus musculus]; plasminogen activator inhibitor II (inhibits plasminogen activation to plasmin by urokinase-type plasminogen activator) [Homo sapiens, Mus musculus]
Function: malfunction (the plasminogen activation system is impaired in idiopathic pulmonary fibrosis) [Mus musculus, Homo sapiens]; plasminogen activation to plasmin restores lipid mediator prostaglandin E2 sensitivity in fibrotic lung fibroblasts involving amplified protein kinase A signaling resulting from the promotion of new interactions between AKAP9 and protein kinase A regulatory subunit II in the perinuclear region as well as from the inhibition of protein phosphatase 2A [Mus musculus, Homo sapiens]; physiological function (the plasminogen activation system, in which plasminogen is cleaved to plasmin, comprises an anti-fibrotic pathway that both suppresses the development of pulmonary fibrosis in vivo) [Mus musculus, Homo sapiens]
Source tissue: commercial preparation [Homo sapiens]
Post-translational modification: proteolytic modification (urokinase-type plasminogen activator cleaves plasminogen to give active plasmin) [Mus musculus, Homo sapiens]

Kanno, Y.; Ishisaki, A.; Kawashita, E.; Chosa, N.; Nakajima, K.; Nishihara, T.; Toyoshima, K.; Okada, K.; Ueshima, S.; Matsushita, K.; Matsuo, O.; Matsuno, H. Plasminogen/plasmin modulates bone metabolism by regulating the osteoblast and osteoclast function (2011), J. Biol. Chem., 286, 8952-8960.
Organisms: Mus musculus
Inhibitors (-): alpha2-antiplasmin
Function: physiological function (plasmin stimulates phosphorylation of ERK1/2 and p38 MAPK. Plasminogen/plasmin modulates bone metabolism by regulating the osteoblast and osteoclast function. Exogenous plasmin clearly induces the osteoprotegerin expression in plasminogen-deficient osteoblasts. Plasmin activates JNK, but the inhibition of JNK does not attenuate plasmin-induced osteoprotegerin expression)
Source tissue: bone marrow cell; commercial preparation; RAW-264.7 cell

Gohda, K.; Teno, N.; Wanaka, K.; Tsuda, Y. Predicting subsite interactions of plasmin with substrates and inhibitors through computational docking analysis (2011), J. Enzyme Inhib. Med. Chem., 27, :571-577.
Organisms: Homo sapiens
Natural substrates and products: subsite interactions of plasmin with substrates and inhibitors through computational docking analysis using the structure with PDB ID 1BML for plasmin in complex with streptokinase and no ligand molecules, molecular dynamic simulation of plasmin, overview. D/L-Ile-Phe-Lys substrate-binding modes
Substrates and products: D-Ile-Phe-Lys + H2O -> ?; L-Ile-Phe-Lys + H2O -> ?
Inhibitors (-): Nalpha-[[trans-4-(aminomethyl)cyclohexyl]carbonyl]-N-hexyl-O-(pyridin-4-ylmethyl)-L-tyrosinamide (binding mode); [4-[(N-[[trans-4-(aminomethyl)cyclohexyl]carbonyl]-L-phenylalanyl)amino]phenyl]acetic acid (binding mode)
IC50: 0.00053 mM for Nalpha-[[trans-4-(aminomethyl)cyclohexyl]carbonyl]-N-hexyl-O-(pyridin-4-ylmethyl)-L-tyrosinamide (pH and temperature not specified in the publication); 0.65 mM for [4-[(N-[[trans-4-(aminomethyl)cyclohexyl]carbonyl]-L-phenylalanyl)amino]phenyl]acetic acid (pH and temperature not specified in the publication)
KM: 0.02 mM for D-Ile-Phe-Lys (pH and temperature not specified in the publication); 0.33 mM for L-Ile-Phe-Lys (pH and temperature not specified in the publication)

Feys, H.B.; Vandeputte, N.; Palla, R.; Peyvandi, F.; Peerlinck, K.; Deckmyn, H.; Lijnen, H.R.; Vanhoorelbeke, K. Inactivation of ADAMTS13 by plasmin as a potential cause of thrombotic thrombocytopenic purpura (2010), J. Thromb. Haemost., 8, 2053-2062.
Organisms: Homo sapiens
Natural substrates and products: ADAMTS13 + H2O -> ? (inactivation); plasmin selectively cleaves arginyl-X and lysyl-X peptide bonds in many target proteins
Inhibitors (-): alpha2-antiplasmin (inhibits proteolysis of rADAMTS13)
Function: physiological function (inactivation of ADAMTS13 by plasmin as a potential cause of thrombotic thrombocytopenic purpura, propagation by deficiency of alpha2-antiplasmin function in acute-phase, but not remission-phase plasma, overview. ADAMTS13 is truncated at the C-terminus during the acute phase)

Martinez-Rizo, A.; Bueno-Topete, M.; Gonzalez-Cuevas, J.; Armendariz-Borunda, J. Plasmin plays a key role in the regulation of profibrogenic molecules in hepatic stellate cells (2010), Liver Int., 30, 298-310.
Organisms: Homo sapiens
Inhibitors (-): Aprotinin; Tranexamic acid (a synthetic inhibitor efficiently decreasing plasmin activity, plasmin inhibition by tranexamic acid upregulates the profibrogenic genes, which respond to TGF-beta-intracellular signalling)
Function: malfunction (plasmin inhibition by tranexamic acid upregulates the profibrogenic genes, which respond to TGF-beta-intracellular signalling); overexpression of human urokinase plasminogen activator in HSC 180 cells leads to increased plasmin activity, which is blocked by tranexamic acid in the transduced. Plasmin overexpression in the transduced cells significantly decreases gene expression of profibrogenic molecules, i.e. a1(I)collagen by 66%, TIMP-1 by 59%, alpha-smooth muscle actin by 90%, and TGF-beta by 55%. Both SnoN gene and protein expression increased prominently; physiological function (plasmin plays a key role in the regulation of profibrogenic molecules in hepatic stellate cells, role of plasmin in profibrogenic molecule expression, SnoN transcriptional kinetics and gelatinase activation)
Source tissue: hepatic stellate cell; HSC-180 cell (originally isolated from a cirrhotic liver)

Li, Q.; Ke, F.; Zhang, W.; Shen, X.; Xu, Q.; Wang, H.; Yu, X.Z.; Leng, Q.; Wang, H. Plasmin plays an essential role in amplification of psoriasiform skin inflammation in mice (2011), PLoS ONE, 6, e16483.
Organisms: Homo sapiens, Mus musculus
Protein: C57BL/6J mice, SCID mice, and BALB/c mice [Mus musculus]
Inhibitors (-): alpha2-antiplasmin (contributes to the inactivation of plasmin activity) [Homo sapiens]
Function: physiological function (contribution of plasmin to amplification of inflammation in patients with psoriasis. Annexin II, a receptor for plasmin is dramatically increased in both dermis and epidermis in psoriasis. Plasmin at sites of inflammation is pro-inflammatory, eliciting production of inflammatory factors, including CC chemokine ligand 20 and interleukin-23, that is mediated by the nuclear factor-kappaB (NF-kB) signaling pathway and that has an essential role in the recruitment and activation of pathogenic C-C chemokine receptor type 6+ T cells) [Homo sapiens]; physiological function (plasmin, converted from plasminogen by plasminogen activators, plays an essential role in amplification of psoriasiform skin inflammation in mice. Intradermal injection of plasmin or plasmin together with recombinant monocyte/macrophage chemotactic protein-1 results in induction of psoriasiform skin inflammation around the injection sites in mice. Histological analysis of skin sections from mice treated with plasmin and rMCP-1 reveal acanthosis, hyperorthokeratosis, subcorneal microabscesses, dilated lymphatic vessels and a diffuse inflammatory infiltrates in the dermis compared to normal epidermis and dermis in the ears of control mice. Plasmin triggers NF-kB-dependent IL-23 and CCL20 expression in macrophages) [Mus musculus]
Source tissue: commercial preparation (purified enzyme) [Homo sapiens]; plasma [Homo sapiens]; skin [Homo sapiens]; skin (of the ears) [Mus musculus]